Compound: 3-Dehydro-scyllo-inosose
KEGG compound C21643
Also called: 2,4-Didehydroinositol

Properties
* Formula: C6H8O6
* Exact mass: 176.0321
* Mol weight: 176.12

Reactions
* 2,4,6/3,5-Pentahydroxycyclohexanone + NAD+ <=> 3-Dehydro-scyllo-inosose + NADH + H+ (R11770, EC 1.1.1.-)
* 3-Dehydro-scyllo-inosose + H2O <=> 5-Dehydro-L-gluconate (R11771, EC 3.7.1.-)

Pathways
* Inositol phosphate metabolism (map00562)
* Metabolic pathways (map01100)

Cross-references
* PubChem: 346930782
